MNXR94670: 7-glutamyl-10FTHF transport, lysosomal

Reaction: 10-formyltetrahydrofolate-[Glu](7) (MNXM5422) [side 1] = 10-formyltetrahydrofolate-[Glu](7) (MNXM5422) [side 2]
Mass and charge balanced. Transport between compartments.
Compounds:
- 10-formyltetrahydrofolate-[Glu](7) (MNXM5422; biggM:10fthf7glu), C50H57N13O25, charge -8, SMILES [H]/N=C1\N=C(O)C2=C(NCC(CN(C=O)C3=CC=C(C(=O)NC(CCC(=O)NC(CCC(=O)[O-])C(=O)NC(CCC(=O)[O-])C(=O)NC(CCC(=O)[O-])C(=O)NC(CCC(=O)[O-])C(=O)NC(CCC(=O)[O-])C(=O)NC(CCC(=O)[O-])C(=O)[O-])C(=O)[O-])C=C3)N2)N1

The same reaction in each source database:
- BiGG 10FTHF7GLUtl (7-glutamyl-10FTHF transport, lysosomal): 10-formyltetrahydrofolate-[Glu](7) [lysosome] = 10-formyltetrahydrofolate-[Glu](7) [cytosol]
- BiGG 10FTHF7GLUtm (7-glutamyl-10FTHF transport, mitochondrial): 10-formyltetrahydrofolate-[Glu](7) [cytosol] = 10-formyltetrahydrofolate-[Glu](7) [mitochondrion]
- BiGG EX_10fthf7glu_e (10-formyltetrahydrofolate-[Glu](7) exchange): 10-formyltetrahydrofolate-[Glu](7) [model boundary] = 10-formyltetrahydrofolate-[Glu](7) [extracellular]
- VMH 10FTHF7GLUtl: 10-formyltetrahydrofolate-[Glu](7) [cytosol] => 10-formyltetrahydrofolate-[Glu](7) [lysosome]
- VMH 10FTHF7GLUtm: 10-formyltetrahydrofolate-[Glu](7) [mitochondrion] => 10-formyltetrahydrofolate-[Glu](7) [cytosol]
